Rln3 (MGI:MGI:2158015)
Organism: Mus musculus
Type: Gene Ontology causal activity model

Other statements:
- Rln3 (located in extracellular region) [author statement supported by traceable reference: PMID 11689565]